Selective Estrogen Receptor Modulators
Macaca fascicularis, Comparative Toxicogenomics Database, MeSH D020845

Selective Estrogen Receptor Modulators results in decreased expression of protein:
- ALPL, BGLAP (PMID 17240242)
